MNXR164048: aminopeptidase Y

Reaction: L-lysine + N-terminal L-alpha-amino-acid residue = a peptide with an N-terminal L-lysine + H2O
Mass and charge balanced.
EC numbers: 3.4.11.15 (aminopeptidase Y); 3.4.11.6 (aminopeptidase B)

The same reaction in each source database:
- MetaCyc RXN-18719: a peptide with an N-terminal L-lysine + H2O => L-lysine + a peptide
